Reaction: hydrogencarbonate [side 1] = hydrogencarbonate [side 2]
Mass and charge balanced. Transport between compartments.
Compounds:
- hydrogencarbonate (MNXM1094693; chebi:17544), CHO3, charge -1, SMILES [H]OC(=O)[O-]

The same reaction in each source database:
- BiGG: Carbonic acid [model boundary] = Carbonic acid [extracellular]
- BiGG: Bicarbonate [model boundary] = Bicarbonate [extracellular]
- BiGG: Carbonic acid [cytosol] = Carbonic acid [extracellular]
- BiGG: Bicarbonate [cytosol] = Bicarbonate [extracellular]
- BiGG: Bicarbonate [peroxisome] = Bicarbonate [cytosol]
- BiGG: Bicarbonate [chloroplast] = Bicarbonate [cytosol]
- BiGG: Bicarbonate [cx] = Bicarbonate [cytosol]
- BiGG: Bicarbonate [periplasm] = Bicarbonate [extracellular]
- BiGG: Bicarbonate [nucleus] = Bicarbonate [cytosol]
- BiGG: Bicarbonate [mitochondrion] = Bicarbonate [cytosol]
- Rhea: hydrogencarbonate(in) = hydrogencarbonate(out)
- ModelSEED: H2CO3 [outside] = H2CO3 [inside]
- ModelSEED: H2CO3 [inside] = H2CO3 [outside]
- VMH: Bicarbonate [extracellular] => Bicarbonate [periplasm]
- VMH: Bicarbonate [cytosol] => Bicarbonate [mitochondrion]

Names: EX h2co3 LPAREN e RPAREN; EX hco3 LPAREN e RPAREN; HCO3 transport via diffusion (cytosol to carboxysome); Bicarbonateapicoplasttransport via diffusion; Bicarbonate transport to carboxyzome; Bicarbonate transport via diffusion (extracellular to periplasm); Bicarbonate nuclear transport via diffusion; Free diffusion; TRANS-RXNBWI-115401.ce.maizeexp.HCO3_HCO3; EX_h2co3_e; H2CO3 transport; H2CO3TP; H2CO3transport; TRANS-RXN-151.cp; TRANS-RXN4LZ-6828.cd; bicarbonate transport via diffusion; bicarbonate nuclear transport via diffusion; HCO3tn; TRANS-RXNBWI-115401.cm.maizeexp.HCO3_HCO3

Source identifiers: BiGG EX_h2co3_e, BiGG EX_hco3_e, BiGG H2CO3TP, BiGG HCO3t, BiGG HCO3t2cax, BiGG HCO3tc, BiGG HCO3tcx, BiGG HCO3tex, BiGG HCO3tn, BiGG r0941, Rhea 28695, ModelSEED rxn10826, ModelSEED rxn13310, ModelSEED rxn29060, ModelSEED rxn29238, ModelSEED rxn31553, VMH HCO3tex, VMH r0941
MetaNetX MNXR100484
